Stfa2 (MGI:MGI:106197)
GO-CAM causal activity model. Organism: Mus musculus.

Annotated activities:
- Stfa2 has endopeptidase inhibitor activity [PMID 16831429]
- Stfa2 acts causally upstream of or within negative regulation of endopeptidase activity [PMID 16831429]